# Reslizumab (USAN)
KEGG drug D08985
Also called: Cinqaero (TN); Cinqair (TN)

Properties
  Type: Monoclonal antibody

Efficacy
  Antiasthmatic, Anti-IL-5 antibody

Diseases
  Asthma, eosinophilic phenotype

Targets
  IL5

Pathways of the targets
  Cytokine-cytokine receptor interaction (hsa04060)
  JAK-STAT signaling pathway (hsa04630)

Class
  Immunological agent
  DG02019  Interleukin inhibitor

Classification
  Anatomical Therapeutic Chemical (ATC) classification > R RESPIRATORY SYSTEM > R03 DRUGS FOR OBSTRUCTIVE AIRWAY DISEASES > R03D OTHER SYSTEMIC DRUGS FOR OBSTRUCTIVE AIRWAY DISEASES > R03DX Other systemic drugs for obstructive airway diseases > R03DX08 Reslizumab
  USP drug classification > Respiratory Tract/Pulmonary Agents > Respiratory Tract Agents, Other > Immunomodulators > Reslizumab
  Drug groups > Immunological agent > DG02019  Interleukin inhibitor
  Drug classes > Immunological agent > DG02019  Interleukin inhibitor
  Target-based classification of drugs > Cytokines and receptors > Cytokines > Interleukins > IL5
  New drug approvals in the USA [br08319.html] > New molecular entities and new therapeutic biological products
  New drug approvals in Europe [br08329.html] > European public assessment reports (EPAR) authorised medicine
  New drug approvals in the USA, Europe and Japan [br08328.html] > Approval dates by FDA, EMA and PMDA

Comment
  ATC code: R03DX08
  Product: D08985<US>

Cross-references
  CAS: 241473-69-8
  PubChem: 96025668
